MNXR164182: L-prolyl-[peptidyl-carrier protein] dehydrogenase

Reaction: an L-prolyl-[PltL prolyl-carrier protein] (MNXM1089805) + 2 an oxidized electron-transfer flavoprotein (MNXM53428) = a 1H-pyrrole-2-carbonyl-[PltL prolyl-carrier protein] (MNXM1089806) + 2 a reduced electron-transfer flavoprotein (MNXM2229)
Not balanced or not checked.
Compounds:
- an L-prolyl-[PltL prolyl-carrier protein] (MNXM1089805; metacycM:PltL-L-proline), C19H33N4O9PS*2, charge 0, SMILES [*]N[C@@H](COP(=O)([O-])OCC(C)(C)[C@@H](O)C(=O)NCCC(=O)NCCSC(=O)[C@@H]1CCC[NH2+]1)C([*])=O
- an oxidized electron-transfer flavoprotein (MNXM53428; metacycM:ETF-Oxidized), C13H10N4O2*, charge -1, SMILES [*]CN1C2=CC(C)=C(C)C=C2N=C2C(=O)[N-]C(=O)N=C21
- a 1H-pyrrole-2-carbonyl-[PltL prolyl-carrier protein] (MNXM1089806; metacycM:PltL-pyrrole-2-carboxylate), C19H28N4O9PS*2, charge -1, SMILES [*]N[C@@H](COP(=O)([O-])OCC(C)(C)[C@@H](O)C(=O)NCCC(=O)NCCSC(=O)C1=CC=CN1)C([*])=O
- a reduced electron-transfer flavoprotein (MNXM2229; metacycM:ETF-Reduced), C13H13N4O2*, charge 0, SMILES [*]CN1C2=C(C=C(C)C(C)=C2)NC2=C1NC(=O)NC2=O
EC numbers: 1.3.8.14 (L-prolyl-[peptidyl-carrier protein] dehydrogenase)

The same reaction in each source database:
- MetaCyc RXN-19066: an L-prolyl-[PltL prolyl-carrier protein] + 2 an oxidized electron-transfer flavoprotein + H+ => a 1H-pyrrole-2-carbonyl-[PltL prolyl-carrier protein] + 2 a reduced electron-transfer flavoprotein
